Lrrtm3 (MGI:MGI:2389177)
Organism: Mus musculus
Type: Gene Ontology causal activity model

Annotated activities:
- Lrrtm3 acts causally upstream of or within positive regulation of amyloid-beta formation [mutant phenotype: PMID 17098871]
Other statements:
- Lrrtm3 (located in membrane) [sequence similarity: PMID 12676565]